Deleted entry
EC 6.3.2.19
Class: Ligases > Forming carbon-nitrogen bonds > Acid-D-amino-acid ligases (peptide synthases)

Comment:
Deleted entry: ubiquitin-protein ligase. The ubiquitinylation process is now known to be performed by several enzymes in sequence, starting with EC 6.2.1.45 (ubiquitin-activating enzyme E1) and followed by several transfer reactions, including those of EC 2.3.2.23 (E2 ubiquitin-conjugating enzyme) and EC 2.3.2.27 (RING-type E3 ubiquitin transferase)

History:
EC 6.3.2.19 created 1986, deleted 2015
